DIMT1: pathway-derived functional interactions
Reactome functional interaction network. Organism: Homo sapiens.

DIMT1 is acted on by [activation] PNO1.